Proposed mechanism for the proliferation inhibitory effects of ART in HCT116 cells
Artesunate Activates the Intrinsic Apoptosis of HCT116 Cells through the Suppression of Fatty Acid Synthesis and the NF-κB Pathway. Xiao Chen, et al. Molecules. 2017 Aug;22(8):1272. PMC6152404, F6

Possible Homo sapiens genes, matched automatically to the figure's text: ACSL5, HADH, FASN, ELL
